Candidate Homo sapiens genes, from OCR of the figure and alias matching: PTEN, ULK1, ULK2, MTOR, DAPK1
Candidate Mus musculus genes, from OCR of the figure and alias matching: Pten, Ulk1, Ulk2, Mtor, Dapk1

Caption: Autophagic cell death in lung tumor cells. The combination of pemetrexed and sorafenib as well as iron oxide alone can result in the inhibition of mTOR, leading to autophagic cell death. Alterations in cellular ATP levels due to mitochondrial depolarization have been shown to cause activation of AMPK, an established initiator of autophagy. Activation of p53 up regulates the ULK1/ULK2 pathway; not shown is that this may occur downstream of AMPK activation. Anacardic acid increases ER (endoplasmic reticulum) stress, which can further lead to an increase in Beclin-1 levels, a key regulator of autophagy. Loss of PTEN promotes activation of mTOR, which leads to inhibition of ULK1/ULK2 and interference with autophagy induction.
Paper: Cytotoxic Autophagy in Cancer Therapy. Khushboo Sharma, et al. Int J Mol Sci. 2014 Jun;15(6):10034-10051. PMC4100138, F2
Pathway figure: Autophagic cell death in lung tumor cells
